Necrotic Tissue leads to Liver Injury
Key event relationship 1789, AOP-Wiki
Upstream event: Necrotic Tissue
Downstream event: Liver Injury

Part of:
- Mitochondrial complex inhibition leading to liver injury (AOP 273)
- IKK complex inhibition leading to liver injury (AOP 278)

Description:
Logically when liver tissue is degraded, the liver will fail to execute its function. Again, this can be tissue type dependent(Krishna 2017)

Biological plausibility:
Necrotic tissue is frequently observed in liver disease, e.g. a failing liver.
Reviews:
(Guicciardi et al. 2013): Apoptosis and necrosis in the liver.
(Luedde et al. 2014): Cell death in liver disease.
(Krishna 2017): Patterns of Necrosis in Liver disease.
(Malhi et al. 2006): Apoptosis and necrosis in the liver (including TNF signaling (NFkB and Caspase8) part)

References:
Krishna, M., 2017. Patterns of Necrosis in Liver Disease. , 10(2), pp.53–56.
Guicciardi, M.E. et al., 2013. Apoptosis and Necrosis in the Liver. Comprehensive Physiology, 3(2), pp.977–1010. Available at: http://www.pubmedcentral.nih.gov/articlerender.fcgi?artid=3867948&tool=pmcentrez&rendertype=abstract.
Luedde, T., Kaplowitz, N. & Schwabe, R.F., 2014. Cell Death and Cell Death Responses in Liver Disease: Mechanisms and Clinical Relevance. Gastroenterology., 14(11), pp.871–882.
Malhi, H., Gores, G.J. & Lemasters, J.J., 2006. Apoptosis and necrosis in the liver: A tale of two deaths? Hepatology, 43(2 SUPPL. 1), pp.31–44.